ZNF24 (zinc finger protein 24)
Signalling relations curated in SPIKE. Organism: Homo sapiens.

Upstream: ATM regulates (effect not stated) ZNF24 by phosphorylation [Matsuoka 2007, PMID 17525332]
Interacts with: ERG28 (IP) [PMID 16169070]; APLP1 (IP) [PMID 16169070]; UTP14A (IP) [PMID 16169070]; HAP1 (IP) [PMID 16169070, 16713569]; COPS6 (IP) [PMID 16169070]; ZSCAN32 (IP) [PMID 16189514]; SNX9 (Y2H) [PMID 16189514]; YJU2B (Y2H) [PMID 16189514]; ZBTB16 (IP) [PMID 16169070]; ZNF446 (Y2H) [PMID 17145710]; EEF1A1 (IP) [PMID 16169070]; UNC119 (IP) [PMID 16169070]; KAT5 (IP) [PMID 16169070]; CRMP1 (IP) [PMID 16169070]; LRIF1 (Y2H) [PMID 16169070]; ZNF174 (IP) [PMID 16189514]; SETDB1 (IP) [PMID 16169070]; RIF1 (Y2H) [PMID 17145710]; EEF1G (IP) [PMID 16169070]; SCAND1 (IP) [PMID 16189514]; TP53 (IP) [PMID 16169070, 16713569]; CCR5 (Y2H) [PMID 17145710]; CEP126 (Y2H) [PMID 16169070, 17145710]